Enzyme: D-apiose dehydrogenase
EC 1.1.1.420
Class: Oxidoreductases > Acting on the CH-OH group of donors > With NAD+ or NADP+ as acceptor
Systematic name: D-apiofuranose:NAD+ 1-oxidoreductase
Also called: apsD (gene name)

Reaction
* D-apiofuranose + NAD+ = D-apionolactone + NADH + H+

Reactions in KEGG
* D-Apiofuranose + NAD+ <=> D-Apionolactone + NADH + H+ (R12502)

Substrates
* D-apiofuranose; NAD+

Products
* D-apionolactone; NADH; H+

Comment
* The enzyme, characterized from several bacterial species, is involved in a catabolic pathway for D-apiose.

Orthologs
* D-apiose dehydrogenase (apsD, K23244)

History
* EC 1.1.1.420 created 2019

References
* Carter MS et al. Functional assignment of multiple catabolic pathways for D-apiose. Nat Chem Biol 14:696-705 (2018) PMID:29867142
